Thoc7 (MGI:MGI:1913481)
GO-CAM causal activity model. Organism: Mus musculus.

Annotated activities:
- Thoc7 has protein binding; input Thoc2 [physical interaction: PMID 24315442]